MNXR171880: reaction in the MetaNetX namespace

Reaction: 2 oxidized [2Fe-2S]-[ferredoxin] (MNXM1089881) + julichrome Q6-6 (MNXM748191) + 2 H2O (WATER) = 2 reduced [2Fe-2S]-[ferredoxin] (MNXM1089882) + O2 (MNXM735438) + 2 julichrome Q6 (MNXM748188)
Not balanced or not checked.

The same reaction in each source database:
- Rhea 62808: 2 julichrome Q6 + 2 reduced [2Fe-2S]-[ferredoxin] + O2 + H(+) = julichrome Q6-6 + 2 oxidized [2Fe-2S]-[ferredoxin] + 2 H2O
